Caption: Bretazenil’s proposed biotransformational pathway in human. Gluc glucuronide, Sulf sulfate, Cys cysteine
Paper: In vivo and in vitro metabolism of the designer benzodiazepine, bretazenil: a comparison of pooled human hepatocytes and liver microsomes with postmortem urine and blood samples. Prince S. Gameli, et al. Arch Toxicol. 2025 Oct 1;100(1). PMC12858478, F5
Pathway figure: Bretazenil’s proposed biotransformational pathway in human
